superpathway of unsaturated fatty acids biosynthesis (E. coli)

Organisms with evidence: Mycobacterium tuberculosis H37Rv, Escherichia coli str. K-12 substr. MG1655, Homo sapiens, Enterococcus faecalis, Helicobacter pylori 26695, Streptococcus pneumoniae, Arabidopsis thaliana
Source: MetaCyc
The source copy stores no step order; order and directions below are inferred from shared metabolites.

Reaction steps:
1. a (3R)-3-hydroxydecanoyl-[acp] => a (2E)-dec-2-enoyl-[acp] + H2O (EC 4.2.1.59; RXN-9655)
   enzyme: (R)-3-hydroxydecanoyl-[acp] dehydratase [Mycobacterium tuberculosis], encoded by fas (P95029)
   enzyme: (3R)-3-hydroxydecanoyl-[acyl-carrier protein] dehydratase [Escherichia coli], encoded by fabZ (b0180); located in cytosol
   enzyme: 3-hydroxydecanoyl-[acp] dehydrase [Escherichia coli], encoded by fabA (b0954); located in cytosol
   enzyme: (3R)-3-hydroxydecanoyl-[acp] dehydratase [Homo sapiens], encoded by HTD2 (P86397); located in mitochondrion, nucleolus
   enzyme: (3R)-3-hydroxydecanoyl-[acp] dehydratase [Enterococcus faecalis], encoded by fabN (EF_0284)
2. a (2E)-dec-2-enoyl-[acp] <=> a (3Z)-dec-3-enoyl-[acp] (EC 5.3.3.14; 5.3.3.14-RXN)
   enzyme: trans-2-decenoyl-[acyl-carrier protein] isomerase [Helicobacter pylori], encoded by fabX (O25465); cofactors: FMN
   enzyme: trans-2-decenoyl-ACP isomerase [Escherichia coli], encoded by fabA (b0954); located in cytosol
   enzyme: trans-2-decenoyl-[acyl-carrier-protein] isomerase [Streptococcus pneumoniae], encoded by fabM (spr0375)
   enzyme: (2E)-dec-2-enoyl-[acp] isomerase [Enterococcus faecalis], encoded by fabN (EF_0284)
3. a (3Z)-dec-3-enoyl-[acp] + a malonyl-[acp] + H+ => a (5Z)-3-oxododec-5-enoyl-[acp] + a soluble [acyl-carrier protein] + CO2 (EC 2.3.1.179, 2.3.1.41; RXN0-2141)
   enzyme: (5Z)-3-oxo-dodec-5-enoyl-[acp] synthase [Enterococcus faecalis], encoded by fabO (Q820V4)
   enzyme: (5Z)-3-oxo-dodec-5-enoyl-[acp] synthase [Helicobacter pylori], encoded by fabF (O25284)
   enzyme: β-keto-cis-Δ5-dodecenoyl-[acp] synthase [Escherichia coli], encoded by fabB (b2323); located in cytosol
4. a (5Z)-3-oxododec-5-enoyl-[acp] + NADPH + H+ => a (3R,5Z)-3-hydroxydodec-5-enoyl-[acp] + NADP+ (EC 1.1.1.100; RXN0-2142)
   enzyme: 3-oxo-cis-Δ5-dodecenoyl-[acp] reductase [Escherichia coli], encoded by fabG (b1093); located in cytosol
5. a (3R,5Z)-3-hydroxydodec-5-enoyl-[acp] => H2O + a (2E,5Z)-dodeca-3,5-dienoyl-[acp] (EC 4.2.1.59; RXN0-2144)
   enzyme: 3-hydroxy cis Δ5-dodecenoyl-[acp] dehydratase [Escherichia coli], encoded by fabZ (b0180); located in cytosol
6. a (2E,5Z)-dodeca-3,5-dienoyl-[acp] + NADH + H+ => NAD+ + a (5Z)-dodec-5-enoyl-[acp] (EC 1.3.1.9; RXN0-2145)
   enzyme: cis-Δ5-dodecenoyl-[acp]:NAD+ oxidoreductase [Escherichia coli], encoded by fabI (b1288); located in cytosol
7. a (5Z)-dodec-5-enoyl-[acp] + a malonyl-[acp] + H+ => a (7Z)-3-oxotetradec-7-enoyl-[acp] + a soluble [acyl-carrier protein] + CO2 (EC 2.3.1.179, 2.3.1.41; RXN-10654)
   enzyme: 3-oxo-cis-Δ7-tetradecenoyl-[acp] synthase [Escherichia coli], encoded by fabB (b2323); located in cytosol
8. a (7Z)-3-oxotetradec-7-enoyl-[acp] + NADPH + H+ => a (3R,7Z)-3-hydroxytetradec-7-enoyl-[acp] + NADP+ (EC 1.1.1.100; RXN-10655)
   enzyme: 3-oxo-cis-Δ7-tetradecenoyl-[acp] reductase [Escherichia coli], encoded by fabG (b1093); located in cytosol
9. a (3R,7Z)-3-hydroxytetradec-7-enoyl-[acp] => a (2E,7Z)-tetradeca-2,7-dienoyl-[acp] + H2O (EC 4.2.1.59; RXN-10656)
   enzyme: 3-hydroxy cis Δ7-tetradecenoyl-[acp] dehydratase [Escherichia coli], encoded by fabZ (b0180); located in cytosol
10. a (2E,7Z)-tetradeca-2,7-dienoyl-[acp] + NADH + H+ => a (7Z)-tetradec-7-enoyl-[acp] + NAD+ (EC 1.3.1.9; RXN-10657)
   enzyme: cis-Δ7-tetradecenoyl-[acp]:NAD+ oxidoreductase [Escherichia coli], encoded by fabI (b1288); located in cytosol
11. a (7Z)-tetradec-7-enoyl-[acp] + a malonyl-[acp] + H+ => a (9Z)-3-oxohexadec-9-enoyl-[acp] + a soluble [acyl-carrier protein] + CO2 (EC 2.3.1.179, 2.3.1.41; RXN-10658)
   enzyme: 3-oxo-cis-Δ9-hexadecenoyl-[acp] synthase [Escherichia coli], encoded by fabB (b2323); located in cytosol
12. a (9Z)-3-oxohexadec-9-enoyl-[acp] + NADPH + H+ => a (3R,9Z)-3-hydroxyhexadec-9-enoyl-[acp] + NADP+ (EC 1.1.1.100; RXN-10659)
   enzyme: 3-oxo-cis-Δ9-hexadecenoyl-[acp] reductase [Escherichia coli], encoded by fabG (b1093); located in cytosol
13. a (3R,9Z)-3-hydroxyhexadec-9-enoyl-[acp] => a (2E,9Z)-hexadeca-2,9-dienoyl-[acp] + H2O (EC 4.2.1.59; RXN-10660)
   enzyme: 3-hydroxy cis Δ9-hexadecenoyl-[acp] dehydratase [Escherichia coli], encoded by fabZ (b0180); located in cytosol
14. a (2E,9Z)-hexadeca-2,9-dienoyl-[acp] + NADH + H+ => a palmitoleoyl-[acp] + NAD+ (EC 1.3.1.9; RXN-10661)
   enzyme: palmitoleoyl-[acp]:NAD+ oxidoreductase [Escherichia coli], encoded by fabI (b1288); located in cytosol
15. a palmitoleoyl-[acp] + a malonyl-[acp] + H+ => an (11Z)-3-oxooctadec-11-enoyl-[acp] + CO2 + a soluble [acyl-carrier protein] (EC 2.3.1.179; 2.3.1.179-RXN)
   enzyme: 3-oxo-cis-vaccenoyl-[acp] synthase [Escherichia coli], encoded by fabF (b1095); located in cytosol
16. an (11Z)-3-oxooctadec-11-enoyl-[acp] + NADPH + H+ => a (3R,11Z)-3-hydroxyoctadec-11-enoyl-[acp] + NADP+ (EC 1.1.1.100; RXN-9556)
   enzyme: 3-oxo-cis-vaccenoyl-[acp] reductase [Escherichia coli], encoded by fabG (b1093); located in cytosol
17. a (3R,11Z)-3-hydroxyoctadec-11-enoyl-[acp] => a (2E,11Z)-octadeca-2,11-dienoyl-[acp] + H2O (EC 4.2.1.59; RXN-9557)
   enzyme: 3-hydroxy cis vaccenoyl-[acp] dehydratase [Escherichia coli], encoded by fabZ (b0180); located in cytosol
18. a (2E,11Z)-octadeca-2,11-dienoyl-[acp] + NADH + H+ => a cis-vaccenoyl-[acp] + NAD+ (EC 1.3.1.9; RXN-9558)
   enzyme: cis-vaccen-2-enoyl-[acp] reductase [Escherichia coli], encoded by fabI (b1288); located in cytosol
19. a cis-vaccenoyl-[acp] + H2O => cis-vaccenate + a soluble [acyl-carrier protein] + H+ (EC 3.1.2.14; RXN-9555)
   enzyme: cis-vaccenoyl-[acp] thioesterase [Escherichia coli], encoded by tesA (b0494); located in periplasm (sensu Gram-negative Bacteria)
20. a palmitoleoyl-[acp] + H2O => palmitoleate + a soluble [acyl-carrier protein] + H+ (EC 3.1.2.14; RXN-9550)
   enzyme: palmitoleoyl-[acp] thioesterase [Escherichia coli], encoded by tesA (b0494); located in periplasm (sensu Gram-negative Bacteria)
   enzyme: palmitoleoyl-[acp] thioesterase [Arabidopsis thaliana], encoded by FatB (At1g08510); located in plastid
   follows step 14

Genes (14): fas, fabZ, fabA, HTD2, fabN, fabX, fabM, fabO, fabF, fabB, fabG, fabI, tesA, FatB

Identifier: PWY-6284
Pathway class: Unsaturated Fatty Acid Biosynthesis
Sub-pathways: cis-vaccenate biosynthesis; palmitoleate biosynthesis I (from (5Z)-dodec-5-enoate); (5Z)-dodecenoate biosynthesis I
Linked pathways: a cis-vaccenoyl-[acp] -> CDP-diacylglycerol biosynthesis II; a palmitoleoyl-[acp] -> CDP-diacylglycerol biosynthesis II; a (3R)-3-hydroxydecanoyl-[acp] -> palmitate biosynthesis II (type II fatty acid synthase)
Expected taxonomic range: Bacteria
Key reactions: (2E)-dec-2-enoyl-[acp] isomerase; (3R)-3-hydroxydecanoyl-[acyl-carrier protein] dehydratase; 3-oxo-cis-delta7-tetradecenoyl-[acp] synthase; 3-oxo-cis-delta9-hexadecenoyl-[acp] synthase; (2E)-dec-2-enoyl-[acp] isomerase; palmitoyl-[acyl-carrier-protein] 9-desaturase
